Candidate Mus musculus genes, from OCR of the figure and alias matching: Idh1, Rictor, Rac1

Caption: Correlation of IDH1 mutation and cancer aggressiveness. Pathogenic IDH1 mutation depletes cellular metabolism through D-2-hydroxyglutarate (D-2-HG) production, which contributes to an aggressive phenotype in cancer cells. The mTORC2/Rac1 pathway and concomitant cytoskeleton mobilization promote cellular food-seeking, motility, chemotaxis, and endocytosis.
Paper: mTORC2/Rac1 Pathway Predisposes Cancer Aggressiveness in IDH1-Mutated Glioma. Yang Liu, et al. Cancers (Basel). 2020 Apr;12(4):787. PMC7226122, F7
Pathway figure: Correlation of IDH1 mutation and cancer aggressiveness
